SynGO synapse annotation of nbeaa
GO-CAM causal activity model. Organism: Danio rerio.
Rationale: Fig.3: "Glycinergic synapses are disrupted in nbea mutants" Fig.4: "Electrical and chemical synaptic scaffolds are disrupted in nbea mutants" Fig.6: "Neurobeachin is necessary and sufficient in the postsynaptic neuron for electrical and chemical synapse formation" - "We found that Nbea was also sufficient in the postsynaptic neuron (be it CoLo or M), but not in the presynaptic neuron, to rescue GlyR localization" - "Taken together we conclude that Nbea is both necessary and sufficient within the postsynaptic neuron for electrical and chemical synapse formation." - synapse organization. Experimental description: - "In a forward genetic screen in zebrafish we identified a mutation in neurobeachin (nbea)..."
Gene products: nbeaa

Annotated activities:
1. activity of nbeaa [PMID 25484298]
   part of: synapse organization [PMID 25484298]